# TFCP2L1 (transcription factor CP2 like 1)

Organism: Homo sapiens
Source: OmniPath curated transcription factor targets

Targets, with the resources that list them (1):
- CYP11A1 (cytochrome P450 family 11 subfamily A member 1): CollecTRI, DoRothEA, ExTRI, TRRUST; PMID 15471945, 18004979
